Possible Homo sapiens genes, matched automatically to the figure's text: AR, STAR, CYP17A1, MC2R, CYP21A2, GNRHR

Caption: Schematic representation of steroidogenesis pathway from stimulation to hormone production. Figures have been created modifying an image set from Servier Medical Art (SMART) http://smart.servier.com/ (accessed on 19 July 2021).
Paper: A Comprehensive Investigation of Steroidogenic Signaling in Classical and New Experimental Cell Models of Adrenocortical Carcinoma. Sandra Sigala, et al. Cells. 2022 May;11(9):1439. PMC9103477, F1
Pathway figure: Comprehensive Investigation of Steroidogenic Signaling in Classical and New Experimental Cell Models of Adrenocortical Carcinoma
